Schematic representation of the molecular pathophysiologic mechanisms of priapism; normal penile erection physiology depicted in inset (bottom right)
Molecular Pathophysiology of Priapism: Emerging Targets. Uzoma A. Anele, et al. Curr Drug Targets. ;16(5):474-483. PMC4430197, Fig. (1)

Schematic representation of the molecular pathophysiologic mechanisms of priapism; normal penile erection physiology depicted in inset (bottom right). A constellation of molecular factors promote uncontrolled erection (priapism) by interfering with the normal regulatory control mechanisms involved in the return of the penis back to its flaccid state. Circular arrows represent pathway between penile erection states. Horizontal black arrows represent mediation. Horizontal black T-shapes represent inhibition. Broken arrows represent both direct and indirect downstream effects of signaling pathways. Upward black arrows represent upregulation. Downward black arrows represent downregulation. NO/cGMP = nitric oxide/ cyclic guanosine monophosphate, ROS/RNS = reactive oxygen species/reactive nitrogen species, ROCK = rho-associated protein kinase, PDE5 = phosphodiesterase type 5, HO = heme oxygenase

Candidate Homo sapiens genes, from OCR of the figure and alias matching: ROCK2, RHOA, ROCK1
